Relations of Homo sapiens SLC22A2 in Comparative Toxicogenomics Database, through Pathway Commons
Pathway Commons computed the links between genes from records about chemicals. Many just mean that two genes share a chemical or a treatment in the cited papers.

SLC22A2 catalyses a step that precedes the step catalysed by DCK [PMID 17530837, 19141712]; FMO3 [PMID 15286053, 16006492].
SLC22A2 changes the state of ACHE [PMID 15669026, 16006492]; ALB [PMID 15814459, 16336266, 19141712]; BCHE [PMID 15669026, 16006492]; BID [PMID 9260930, 12110607, 15251863, 15496291, 15531508, 16006492 and 11 more]; CA12 [PMID 16006492, 30344913]; CA2 [PMID 16006492, 30344913]; CA6 [PMID 16006492, 30344913]; CA7 [PMID 16006492, 30344913]; CASP1 [PMID 9260930, 12110607, 16141367, 17220237, 19740083, 20924140 and 3 more]; CASP12 [PMID 9260930, 12110607, 16141367, 17220237, 19740083, 20924140 and 2 more]; CASP3 [PMID 9260930, 12110607, 15251863, 15496291, 16006492, 16141367 and 39 more]; CASP7 [PMID 19740083, 21906609, 24001450, 32305507]; CASP8 [PMID 19728331, 34252480]; CASP9 [PMID 16006492, 19723537]; CD59 [PMID 17045307, 19357179]; CXCL8 [PMID 12065299, 15251863, 15496291, 16006492, 16385087, 19740083 and 2 more]; DUT [PMID 19015155, 34252480]; EDN1 [PMID 19141712, 23640862]; ESR1 [PMID 19740083, 22132214, 24001450, 32305507, 33049310]; GADD45A [PMID 9260930, 12110607, 16141367, 17220237, 19740083, 20924140 and 3 more]; GYPA [PMID 17358027, 19141712]; HMGB1 [PMID 19740083, 24001450, 25412314, 32305507]; HRH2 [PMID 32359, 81467, 434259, 1527233, 1886288, 1912125 and 52 more]; IL12A [PMID 11752121, 12364868, 16006492]; IL12B [PMID 11752121, 12364868, 16006492].
SLC22A2 changes the state of IL1B [PMID 9260930, 12110607, 16141367, 17220237, 19740083, 20924140 and 11 more]; IL6 [PMID 9260930, 12110607, 16141367, 16385087, 17220237, 19740083 and 9 more]; INS [PMID 15531508, 19740083, 24001450, 32305507]; JUN [PMID 9260930, 12110607, 16141367, 17220237, 19740083, 20924140 and 3 more]; KCNA1 [PMID 9260930, 9830022, 12440152, 16006492, 17220237, 19605544 and 7 more]; KCNMA1 [PMID 9260930, 9830022, 12440152, 16006492, 17220237, 19605544 and 7 more]; KCNMB1 [PMID 9260930, 9830022, 12440152, 16006492, 17220237, 19605544 and 7 more]; MAP3K1 [PMID 9260930, 10737593, 12110607, 16141367, 17220237, 19740083 and 3 more]; MAPT [PMID 9260930, 12110607, 16141367, 17220237, 19740083, 20924140 and 3 more]; MMP1 [PMID 16006492, 17656145]; MMP2 [PMID 19740083, 20590612, 24001450, 32305507]; MT-ND1 [PMID 9260930, 9452319, 12110607, 16141367, 17220237, 19740083 and 3 more]; NFKB1 [PMID 12065299, 15251863, 15496291, 16006492]; NR1I2 [PMID 19740083, 24001450, 32305507, 33049310]; PARP1 [PMID 9260930, 12110607, 16006492, 16141367, 16243822, 17220237 and 17 more]; PGR [PMID 25752796, 34252480]; POU5F1 [PMID 19740083, 22132214, 24001450, 32305507]; PRL [PMID 7878608, 16006492, 19740083, 21664031, 24001450, 32305507]; PTK2 [PMID 9260930, 11181820, 12110607, 12111836, 12523938, 15033169 and 54 more]; RAF1 [PMID 9260930, 10737593, 12110607, 16141367, 17220237, 19740083 and 3 more]; RELA [PMID 12065299, 15251863, 15496291, 16006492]; RIPK1 [PMID 19740083, 24001450, 25412314, 32305507]; RIPK3 [PMID 19740083, 24001450, 25412314, 32305507]; SLC6A3 [PMID 9260930, 12110607, 16141367, 17220237, 17250655, 19740083 and 3 more]; SNCA [PMID 9260930, 12110607, 16141367, 17220237, 19287320, 19740083 and 4 more].
SLC22A2 changes the state of SP1 [PMID 19015155, 34252480]; SQSTM1 [PMID 9260930, 12110607, 16141367, 17220237, 19740083, 20924140 and 3 more]; SREBF2 [PMID 19740083, 24001450, 29499335, 32305507]; TNF [PMID 9260930, 12110607, 16141367, 17220237, 18700057, 19740083 and 12 more]; TP53 [PMID 19015155, 19357179, 34252480, 35435491].
SLC22A2 controls expression of CST3 [PMID 22525860].
SLC22A2 has its state changed by CXCL8 [PMID 25435355, 28238931]; HSPA1A [PMID 25435355, 31730894].
SLC22A2 is affected by (+)-artemisinin [PMID 27504015]; (+)-pilocarpine [PMID 21599003]; (-)-noscapine [PMID 21599003]; (S)-atropine [PMID 21599003]; (S)-fenfluramine [PMID 21599003]; 1,1'-diethyl-2,2'-cyanine [PMID 12110607]; 1,3-diphenylguanidine [PMID 21599003]; 1-[(4-chlorophenyl)-phenylmethyl]-4-methyl-1,4-diazepane [PMID 21599003]; 17alpha-hydroxyprogesterone [PMID 21599003]; 2-(1-naphthalenylmethyl)-4,5-dihydro-1H-imidazole [PMID 21599003]; 2-Amino-3-methyl-9H-pyrido[2,3-b]indole [PMID 30189235]; 2-Amino-9H-pyrido[2,3-b]indole [PMID 30189235]; 2-[cyclohexyl(oxo)methyl]-3,6,7,11b-tetrahydro-1H-pyrazino[2,1-a]isoquinolin-4-one [PMID 21599003]; 2-methyl-1-(4-methylphenyl)-3-(1-piperidinyl)-1-propanone [PMID 21599003]; 3,3',4',5-tetrachlorosalicylanilide [PMID 21599003]; 3,3',5,5'-tetrabromobisphenol A [PMID 27989701]; 3,4,8-Trimethyl-1H,2H,3H-imidazo[4,5-F]quinoxalin-2-imine [PMID 30189235]; 3,4-dimethoxybenzoic acid 4-[ethyl-[1-(4-methoxyphenyl)propan-2-yl]amino]butyl ester [PMID 21599003]; 3-[2-(ethylamino)-1-hydroxyethyl]phenol [PMID 16263091]; 4,4'-sulfonyldiphenol [PMID 27989701]; 4-(1-pyrrolidinyl)-1-(2,4,6-trimethoxyphenyl)-1-butanone [PMID 21599003]; 4-[1-hydroxy-2-(4-phenylbutan-2-ylamino)propyl]phenol [PMID 21599003]; 4-[6-(diaminomethylideneamino)-1-oxohexoxy]benzoic acid ethyl ester [PMID 21599003]; 4-amino-5-chloro-2-methoxy-N-[1-(phenylmethyl)-4-piperidinyl]benzamide [PMID 21599003]; 9-aminoacridine [PMID 21599003].
SLC22A2 is affected by AB-Fubinaca [PMID 33050066]; Atropine [PMID 16263091, 21599003, 23770354]; Benzethonium [PMID 21599003]; Butylparaben [PMID 21599003]; CGP 52608 [PMID 28238834]; Chlormadinone acetate [PMID 21599003]; Cisapride [PMID 21599003]; Clidinium [PMID 21599003]; Clonidine [PMID 16263091, 21599003]; Eperisone hydrochloride [PMID 21599003]; Flurandrenolide [PMID 21599003]; Glu-P-1 [PMID 30189235]; Glu-P-2 [PMID 30189235]; Guanabenz [PMID 21599003]; Guanfacine [PMID 21599003]; Halcinonide [PMID 21599003]; Homatropine [PMID 21599003]; Isopropamide iodide [PMID 21599003]; L-744,832 [PMID 21599003]; Lafutidine [PMID 21599003]; Licochalcone B [PMID 33647349]; Maprotiline [PMID 21599003]; MeIQ [PMID 30189235]; MeIQx [PMID 30189235]; Mefloquine [PMID 27504015].
SLC22A2 is affected by Mepenzolate [PMID 21599003]; Mestanolone [PMID 21599003]; Moxonidine [PMID 21599003]; N(alpha)-methyl-L-tryptophan [PMID 31054353]; N-methyl-4-phenylpyridinium [PMID 15496291, 19357179]; Nicotine [PMID 23770354]; Nifekalant [PMID 21599003]; Omeprazole [PMID 21599003]; Ondansetron [PMID 21599003, 24001450]; PhIP [PMID 30189235]; Phenelzine [PMID 21599003]; Phenoxybenzamine [PMID 12110607, 18728938, 21599003]; Piracetam [PMID 21599003]; Propantheline [PMID 21599003]; Proparacaine [PMID 21599003]; Ranitidine [PMID 16141367, 16263091, 20924140]; Resveratrol [PMID 23557933]; Selegiline [PMID 21599003]; Tegafur [PMID 21599003]; Thiamethoxam [PMID 31364238]; Trihexyphenidyl [PMID 21599003]; Tripelennamine [PMID 21599003]; VX-745 [PMID 21599003]; Verapamil [PMID 21599003]; Xylometazoline [PMID 21599003].
SLC22A2 is affected by acetamiprid [PMID 31364238]; aclacinomycin A [PMID 21599003]; aconitine [PMID 23770354]; adapalene [PMID 21599003]; adrenosterone [PMID 21599003]; aflatoxin B1 [PMID 27153756]; all-trans-retinoic acid [PMID 21599003]; alprazolam [PMID 21599003]; alprenolol [PMID 21599003]; amiloride [PMID 21599003]; amitraz [PMID 21599003]; amitriptyline [PMID 21599003, 23770354, 28629854, 30189235, 31364238]; anastrozole [PMID 21599003]; androsterone [PMID 21599003]; antazoline [PMID 21599003]; apomorphine [PMID 21599003]; auranofin [PMID 21599003]; azelastine [PMID 21599003]; azithromycin [PMID 21599003]; bazedoxifene [PMID 21599003]; beclomethasone [PMID 21599003]; benzatropine [PMID 21599003]; benzo[a]pyrene [PMID 25435355, 27901495, 32234424]; beta-carboline [PMID 30189235]; bisoprolol [PMID 19740083].
SLC22A2 is affected by bisphenol A [PMID 31601247]; bisphenol F [PMID 27989701]; bithionol [PMID 21599003]; bopindolol [PMID 21599003]; bretylium tosylate [PMID 21599003]; brilliant green [PMID 21599003]; brimonidine tartrate [PMID 21599003]; bromhexine [PMID 21599003]; brompheniramine [PMID 21599003]; budesonide [PMID 21599003]; bupropion [PMID 21599003]; buspirone [PMID 21599003]; butenafine [PMID 21599003]; butylscopolamine bromide [PMID 21599003]; capsaicin [PMID 21599003]; carbinoxamine [PMID 21599003]; carvedilol [PMID 19740083, 21599003]; chlorhexidine [PMID 21599003]; chloroquine [PMID 27504015]; chlorphenamine [PMID 21599003]; chlorphenesin carbamate [PMID 21599003]; chlorpromazine [PMID 21599003]; chlorpyrifos [PMID 23770354]; cilostazol [PMID 21599003]; cimetidine [PMID 15496291, 19357179, 21599003].
SLC22A2 is affected by clidinium [PMID 21599003]; clomacran [PMID 21599003]; clomipramine [PMID 21599003]; clorprenaline [PMID 21599003]; clothianidin [PMID 31364238]; clozapine [PMID 21599003]; cortisol [PMID 21599003]; cortisone [PMID 21599003]; crystal violet [PMID 21599003]; cyclobenzaprine [PMID 21599003]; cyproheptadine [PMID 21599003]; cyromazine [PMID 21599003]; dequalinium [PMID 21599003]; desipramine [PMID 21599003]; desloratadine [PMID 21599003]; desoximetasone [PMID 21599003]; dexbrompheniramine [PMID 21599003]; dexchlorpheniramine [PMID 21599003]; dextromethorphan [PMID 21599003]; dextropropoxyphene [PMID 21599003]; diazepam [PMID 21599003]; dicyclomine [PMID 21599003]; digitonin [PMID 21599003]; dimenhydrinate [PMID 21599003]; diphenhydramine [PMID 16263091, 21599003].
SLC22A2 is affected by diphenidol [PMID 21599003]; dipyridamole [PMID 21599003]; disodium selenite [PMID 18175754]; disopyramide [PMID 21599003]; domperidone [PMID 21599003]; donepezil hydrochloride [PMID 21599003]; doxazosin [PMID 21599003]; doxepin [PMID 21599003]; droperidol [PMID 21599003]; dyclonine [PMID 21599003]; econazole [PMID 21599003]; epalrestat [PMID 21599003]; epinastine [PMID 21599003]; estrone [PMID 21599003]; ethidium [PMID 19357179]; exemestane [PMID 21599003]; famotidine [PMID 15496291, 16141367, 21599003]; fenitrothion [PMID 23770354]; finasteride [PMID 21599003]; flumazenil [PMID 21599003]; fluorometholone [PMID 21599003]; fluoxetine [PMID 21599003]; fluphenazine [PMID 21599003]; fulvestrant [PMID 31601247]; glycyrrhizinic acid [PMID 21599003].
SLC22A2 is affected by granisetron [PMID 21599003]; haloperidol [PMID 23770354]; harman [PMID 30189235]; hydralazine [PMID 21599003]; hydroxyzine [PMID 21599003]; idebenone [PMID 21599003]; imatinib methanesulfonate [PMID 21599003]; imidacloprid [PMID 31364238]; imipramine [PMID 21599003]; indapamide [PMID 21599003]; indometacin [PMID 12388633]; ipratropium [PMID 21599003]; kainic acid [PMID 21599003]; ketotifen [PMID 21599003]; lansoprazole [PMID 21599003]; letrozole [PMID 21599003]; leuprolide [PMID 21599003]; lidocaine [PMID 23770354]; lisuride [PMID 21599003]; loperamide [PMID 21599003]; lysergol [PMID 21599003]; malathion [PMID 23770354]; mechlorethamine [PMID 21599003]; medroxyprogesterone [PMID 21599003]; megestrol acetate [PMID 21599003].
SLC22A2 is affected by melatonin [PMID 21599003]; mepenzolic acid [PMID 21599003]; mepyramine [PMID 21599003]; mercury dichloride [PMID 11669488, 17287197]; metformin [PMID 16141367]; methyltestosterone [PMID 21599003]; metoclopramide [PMID 21599003]; metoprolol [PMID 19740083]; mianserin [PMID 23770354]; miconazole [PMID 21599003]; mirtazapine [PMID 21599003]; monobenzone [PMID 21599003]; mosapride [PMID 21599003]; mycophenolic acid [PMID 21599003]; myrtecaine [PMID 21599003]; nalbuphine [PMID 21599003]; nandrolone [PMID 21599003]; naproxen [PMID 12388633]; nefazodone [PMID 21599003]; nicardipine [PMID 21599003]; nimetazepam [PMID 21599003]; nitenpyram [PMID 31364238]; nocodazole [PMID 21599003]; norethisterone [PMID 21599003]; norfloxacin [PMID 21599003].
SLC22A2 is affected by nortriptyline [PMID 21599003]; olanzapine [PMID 21599003]; orlistat [PMID 21599003]; orphenadrine [PMID 21599003]; oxatomide [PMID 21599003]; oxiconazole [PMID 21599003]; oxybuprocaine [PMID 21599003]; oxybutynin [PMID 21599003]; oxymetazoline [PMID 21599003]; oxymetholone [PMID 21599003]; p-aminohippuric acid [PMID 15496291]; paroxetine [PMID 21599003]; parthenolide [PMID 21599003]; pecazine [PMID 21599003]; pentamidine [PMID 21599003]; perfluorodecalin [PMID 21599003]; pergolide [PMID 21599003]; perhexiline [PMID 21599003]; perphenazine [PMID 21599003]; phenformin [PMID 21599003]; phentolamine [PMID 21599003]; phenyltoloxamine [PMID 21599003]; pioglitazone [PMID 21599003]; piroxicam [PMID 12388633]; polyphenol [PMID 21599003].
SLC22A2 is affected by pralidoxime [PMID 21599003]; prazosin [PMID 21599003]; prednisone [PMID 21599003]; pridinol [PMID 21599003]; primaquine [PMID 21599003]; prinomastat [PMID 21599003]; procyclidine [PMID 21599003]; promazine [PMID 21599003]; propranolol [PMID 19740083]; pyrimethamine [PMID 27504015]; quinidine [PMID 16141367, 21599003]; quinine [PMID 16263091, 19357179, 21599003, 27504015, 31830554]; rabeprazole [PMID 21599003]; raloxifene hydrochloride [PMID 21599003]; semustine [PMID 21599003]; sildenafil citrate [PMID 21599003]; sparteine [PMID 21599003]; spiperone [PMID 21599003]; spironolactone [PMID 21599003]; strychnine [PMID 21599003]; sulconazole [PMID 21599003]; sulindac [PMID 12388633]; tacrine [PMID 21599003]; telmisartan [PMID 21599003]; terbutaline [PMID 21599003].
SLC22A2 is affected by terconazole [PMID 21599003]; tetracaine [PMID 21599003]; tetraethylammonium [PMID 16141367, 19357179, 32003934]; tetrahydropalmatine [PMID 34252480]; tetryzoline [PMID 21599003]; thalidomide [PMID 21599003]; thiacloprid [PMID 31364238]; thioridazine [PMID 21599003]; tolazoline [PMID 21599003]; tolterodine tartrate [PMID 21599003]; trazodone [PMID 21599003]; triamcinolone acetonide [PMID 21599003]; triazolam [PMID 23770354]; trimipramine [PMID 21599003]; tropisetron [PMID 21599003]; trospium chloride [PMID 25466967]; valdecoxib [PMID 21599003]; valproic acid [PMID 25064622, 25979313]; zafirlukast [PMID 21599003]; zolpidem [PMID 21599003].
SLC22A2 is in a complex with RORA.